Regulator: ELOVL3
Type: protein
Organism: Homo sapiens
Identifier: Q9HB03
Protein name: Very long chain fatty acid elongase 3

Targets:
ELOVL3 up-regulates the quantity of 3-hydroxyoctadecanoyl-CoA (small molecule) by chemical modification. PMID 31616255
ELOVL3 down-regulates the quantity of palmitoyl-CoA (small molecule) by chemical modification. PMID 31616255